Compound: Trichlopyr
KEGG compound C11032
Also called: Triclopyr

## Properties
- Formula: C7H4Cl3NO3
- Exact mass: 254.9257
- Mol weight: 256.4706

## Classification
- Pesticides > Pesticides > Herbicides > Pyridine herbicides

## Cross-references
- CAS: 55335-06-3
- PubChem: 13215
- ChEBI: 9682
- PDB-CCD: SBK[PDBj]
- NIKKAJI: J1.901A
